(5R)-2,3,5-trihydroxy-5-(hydroxymethyl)cyclohex-2-en-1-one (cpd32786) in ModelSEED biochemistry

formula C7H9O5, charge -1, mass 174.153; SMILES O=C1C[C@@](O)(CO)CC([O-])=C1O; InChIKey OWHGXOODGNBQRG-SSDOTTSWSA-M

Synonyms: (R)-demethyl-4-deoxygadusol

MetaCyc CPD-18773

Formed in:
- alpha-D-sedoheptulopyranose 7-phosphate => H2O + Phosphate + H+ + (5R)-2,3,5-trihydroxy-5-(hydroxymethyl)cyclohex-2-en-1-one (rxn42343, EC 4.2.3.154)
Consumed in:
- (5R)-2,3,5-trihydroxy-5-(hydroxymethyl)cyclohex-2-en-1-one <=> (5S)-2,3,5-trihydroxy-5-(hydroxymethyl)cyclohex-2-en-1-one (rxn44255)
- S-Adenosyl-L-methionine + (5R)-2,3,5-trihydroxy-5-(hydroxymethyl)cyclohex-2-en-1-one <=> S-Adenosyl-homocysteine + H+ + (R)-4-deoxygadusol (rxn46765)